Regulon: SCO2753 regulon
Organism: Streptomyces coelicolor A3(2)
Source: RegPrecise 3
Regulator type: Transcription factor
Regulation mode: repressor
Size: 5 genes in 3 operons
Method: comparative genomics reconstruction; positions are relative to the first gene's start codon
Biological process: Sugar utilization
Effector: New effector
Regulator family: LacI
Regulator locus tag: SCO2753
Regulog: SCO2753 - Streptomycetaceae

Regulated operons:
Operon SCO2752-SCO2751-SCO2750
  Site: CATAGAAAGCGCTTGCTGTA at -87 (score 6.5)
  SCO2752: Predicted glucose-fructose oxidoreductase
  SCO2751: Conserved hypothetical protein, potentially related to sugar utilization
  SCO2750: Predicted sugar phosphate isomerases/epimerase
Operon SCO2753
  Site: TACAGCAAGCGCTTTCTATG at -163 (score 6.5)
  SCO2753: Sugar utilization transctriptional regulator, LacI family
Operon pel
  Site: CCGAGAAAGCGCTTTCCGCC at -89 (score 4.9)
  pel (SCO2821): putative secreted pectate lyase
